Atp2b2 (MGI:MGI:105368)
Organism: Mus musculus
Type: Gene Ontology causal activity model

Annotated activities:
- Atp2b2 has calcium-dependent ATPase activity; occurs in epithelial cell; occurs in mammary gland [PMID 17823248]
- Atp2b2 acts causally upstream of or within cerebellar Purkinje cell differentiation (occurs in cerebellum; results in acquisition of features of Purkinje cell) [PMID 9668038]
- Atp2b2 acts causally upstream of or within locomotion [PMID 16880690]
- Atp2b2 acts causally upstream of or within inner ear morphogenesis [PMID 9668038]
- Atp2b2 acts causally upstream of or within calcium ion transport (occurs in mammary gland) [PMID 15302868]
- Atp2b2 acts causally upstream of or within intracellular calcium ion homeostasis (occurs in cochlear inner hair cell; occurs in utricle) [PMID 17234811]
- Atp2b2 acts causally upstream of or within detection of mechanical stimulus involved in sensory perception of sound (occurs in cochlea; occurs in auditory hair cell) [PMID 16529873]
- Atp2b2 acts causally upstream of or within cGMP metabolic process (occurs in cerebellum) [PMID 7518067]
- Atp2b2 acts causally upstream of or within organelle organization (occurs in organ of Corti) [PMID 11875276]
- Atp2b2 acts causally upstream of or within intracellular calcium ion homeostasis (occurs in cerebellum Purkinje cell layer; occurs in CNS neuron (sensu Vertebrata)) [PMID 11985881]
- Atp2b2 acts causally upstream of or within auditory receptor cell stereocilium organization (occurs in auditory hair cell; occurs in organ of Corti) [PMID 11875276]
- Atp2b2 acts causally upstream of or within serotonin metabolic process (occurs in central nervous system) [PMID 2765934]
- Atp2b2 acts causally upstream of or within otolith mineralization [PMID 9668038]
- Atp2b2 acts causally upstream of or within inner ear development (results in development of organ of Corti) [PMID 11875276]
- Atp2b2 acts causally upstream of or within positive regulation of calcium ion transport [PMID 17823248]
- Atp2b2 acts causally upstream of or within cerebellum development [PMID 16880690]
- Atp2b2 acts causally upstream of or within synapse organization (occurs in cerebellum molecular layer) [PMID 7683393]
- Atp2b2 acts causally upstream of or within regulation of cell size (occurs in organ of Corti) [PMID 11875276]
- Atp2b2 acts causally upstream of or within locomotory behavior [MGI:MGI:49803]
- Atp2b2 acts causally upstream of or within cerebellar Purkinje cell layer morphogenesis [PMID 17409239]
- Atp2b2 acts causally upstream of or within cell morphogenesis (occurs in cochlea) [PMID 10441500]
- Atp2b2 acts causally upstream of or within calcium ion transport (occurs in utricle; occurs in cochlear inner hair cell) [PMID 17234811]
- Atp2b2 acts causally upstream of or within lactation [PMID 15302868]
- Atp2b2 acts causally upstream of or within sensory perception of sound [PMID 11950541]
- Atp2b2 acts causally upstream of or within inner ear receptor cell differentiation (occurs in organ of Corti) [PMID 11875276]
- Atp2b2 acts causally upstream of or within regulation of synaptic plasticity [PMID 17409239]
- Atp2b2 acts causally upstream of or within neuromuscular process controlling balance [PMID 16845470]
- Atp2b2 acts causally upstream of or within cerebellar granule cell differentiation (occurs in cerebellum; results in acquisition of features of granule cell) [PMID 9668038]
Other statements:
- Atp2b2 (located in apical plasma membrane (part of epithelial cell; part of mammary gland)) [PMID 17823248]
- Atp2b2 (located in cilium (part of cochlea; part of cochlear outer hair cell)) [PMID 10441500]
- Atp2b2 (located in endoplasmic reticulum) [PMID 17234811]
- Atp2b2 (located in neuronal cell body (part of cochlear inner hair cell; part of cochlea)) [PMID 10441500]
- Atp2b2 (located in plasma membrane) [PMID 17234811]
- calcium ion transport (occurs in utricle) [PMID 17234811]
- intracellular calcium ion homeostasis (occurs in utricle) [PMID 17234811]